Compound: Selenocystine
KEGG compound C05704

Properties
* Formula: C6H12N2O4Se2
* Exact mass: 335.9128
* Mol weight: 334.11

Reactions
* 2 L-Selenocysteine <=> Selenocystine (R04932)

Cross-references
* PubChem: 8011
* ChEBI: 28553
* J-GLOBAL: J14.789C
